Alginic acid Drug Metabolism Action Pathway (PW146656)

Organism: Homo sapiens
Category: Drug Action

Compounds and other labels in the diagram
Alginic acid